# Indolylmethyl-desulfoglucosinolate
KEGG compound C16517
Also called: Desulfoglucobrassicin

## Properties
- Formula: C16H20N2O6S
- Exact mass: 368.1042
- Mol weight: 368.41

## Reactions
- Indolylmethylthiohydroximate + UDP-glucose <=> Indolylmethyl-desulfoglucosinolate + UDP (R08164, EC 2.4.1.195)
- Indolylmethyl-desulfoglucosinolate + 3'-Phosphoadenylyl sulfate <=> Glucobrassicin + Adenosine 3',5'-bisphosphate (R08167, EC 2.8.2.24)

## Pathways
- Glucosinolate biosynthesis (map00966)
- Metabolic pathways (map01100)
- Biosynthesis of secondary metabolites (map01110)
- 2-Oxocarboxylic acid metabolism (map01210)

## Modules
- Glucosinolate biosynthesis, tryptophan => glucobrassicin (M00370)

## Classification
- Glycosides > S-glycosides

## Cross-references
- PubChem: 51090846
- ChEBI: 80545
- KNApSAcK: C00007398
- J-GLOBAL: J542.180B
